Category: Basement membranes (major component)
Organism: Homo sapiens
Source: UniProt tissue, tissue

Members (2):
1. LAMB3, LAMC1